Ichthyosis prematurity syndrome
KEGG disease H00741
Category: Congenital malformation

Ichthyosis prematurity syndrome is a form of syndromic congenital ichthyosis characterized by the premature birth, neonatal asphyxia, and epidermal cornification with desquamation. Patients with this disease harbor mutations in the gene encoding the fatty acid transport protein 4 (FATP4).

## Genes
  SLC27A4 (solute carrier family 27 member 4)

## Classification
  Human diseases > Congenital malformations > Congenital malformations of skin
  Human diseases in ICD-11 classification > 20 Developmental anomalies > Multiple developmental anomalies or syndromes > LD27  Syndromes with skin or mucosal anomalies as a major feature

## Cross-references
  ICD-11: LD27.2
  MeSH: C536271
  OMIM: 608649

## References
  Khnykin D et al. Ichthyosis prematurity syndrome: clinical evaluation of 17 families with a rare disorder of lipid metabolism. J Am Acad Dermatol 66:606-16 (2012) doi:10.1016/j.jaad.2011.04.014
  Bygum A et al. Ichthyosis prematurity syndrome: a well-defined congenital ichthyosis subtype. J Am Acad Dermatol 59:S71-4 (2008) doi:10.1016/j.jaad.2008.06.014
  Klar J et al. Mutations in the fatty acid transport protein 4 gene cause the ichthyosis prematurity syndrome. Am J Hum Genet 85:248-53 (2009) doi:10.1016/j.ajhg.2009.06.021
